Dietary Fiber Supplementation in Gestating Sow Diet Improved Fetal Growth and Placental Development and Function Through Serotonin Signaling Pathway
Dietary Fiber Supplementation in Gestating Sow Diet Improved Fetal Growth and Placental Development and Function Through Serotonin Signaling Pathway. Yang Li, et al. Front Vet Sci. 2022;9:831703. PMC9133666, F9

The role of dietary fiber in regulating serotonin signaling pathway and placental and fetal development in gestating sows. Serotonin, as known as 5-hydroxytryptamine (5-HT), is mainly produced in the gut by enterochromaffin cells (ECs). In the gut, tryptophan is first converted to 5-hydroxytroptophan (5-HTP) by tryptophan hydroxylase 1 (TPH1), and aromatic amino acid decarboxylase (AAAD) subsequently converts 5-HTP into serotonin. Gut-derived serotonin can be transported into platelets via serotonin transporter (SERT) which allows the distribution of gut-derived serotonin to peripheral tissues (including the placenta) to regulate diverse functions. The placenta was also capable of producing serotonin. Dietary fiber supplementation increased the colonic concentration by promoting serotonin synthesis in the colon by changing the microbial composition and short-chain fatty acids (SCFAs), leading to an increase in the concentration of maternal serotonin. Meanwhile, dietary fiber supplementation enhanced the serotonin transport from the mother to the placenta, and then increased the placental serotonin concentration, accompanied by the promotion of fetal and placental development. The deprivation of dietary fiber inhibited the serotonin synthesis in the colon and the serotonin transport from the mother to the placenta, leading to the decrease of serotonin in the placenta. However, the deprivation of dietary fiber increased the serotonin transport from the colon to the blood and the serotonin synthesis in the placenta, which might be a compensatory response by the body to compensate for the deficient serotonin in the mother and placenta.
